Automatic matches of the figure's words to Danio rerio gene names (unchecked): ptch2, cki, th, kin, gla
Automatic matches of the figure's words to Homo sapiens gene names (unchecked): PTCH2, CND, BCL2, TH, KIN, GLA
Automatic matches of the figure's words to Mus musculus gene names (unchecked): Ptch2, Bcl2, Th, Kin, Gla, sch

Caption: Ethanol indirectly attenuates Shh signaling. a Alcian blue and Alizarin red whole mount staining of 4 dpf control, cyclopamine-treated (50 μM), and ethanol- and cyclopamine-treated (1% ethanol plus 50 μM cyclopamine) wild-type embryos from 6 hpf to 4 dpf. Horizontal panels represent the spectrum of phenotypes observed for the treatment groups. Dorsal view, anterior to the left. b Quantification of the effect on inner lens-to-lens width. Both cyclopamine alone and cyclopamine and ethanol were significantly different from controls (p < 0.0001; Tukey’s honest test). Sample size and p values provided in Additional file : Table S2. c RT-qPCR of ptch2 in 10 hpf control and ethanol- and/or cyclopamine-treated wild-type embryos. n = 4, for all groups (p < 0.05; Tukey’s honest test). P values provided in Additional file : Table S2. d KEGG pathway schematic illustrating differential expression due to ethanol treatment in the sonic hedgehog (Shh) signaling pathway. Color coding indicates log2 fold differences due to ethanol treatment across all samples
Paper: Exposure to ethanol leads to midfacial hypoplasia in a zebrafish model of FASD via indirect interactions with the Shh pathway. Alfire Sidik, et al. BMC Biol. 2021;19:134. PMC8247090, F4
Pathway figure: Exposure to ethanol leads to midfacial hypoplasia in a zebrafish model of FASD via indirect interactions with the Shh pathway
